Complex: SCF(COI1) ubiquitin ligase complex, variant CUL2-RBX1A-ASK16
Organism: Arabidopsis thaliana
Complex Portal accession: CPX-1486
Also called: Cullin-RING ubiquitin Ligase 1 complex; Cullin-Really Interesting New Gene E3 Ligase 1; Cullin-RING E3 ubiquitin ligase 1; SCF-COI1 ubiquitin-ligase complex; CRL1 complex; Cullin-RING Ligase 1 complex
Assembly: Heterotetramer

SCF(COI1) is a member of the SCF (Skp1-Cullin-F-box) E3 ubiquitin ligase family, which catalyse the last step of ubiquitination cascade, promoting transfer of ubiquitin from an E2 enzyme to form a covalent bond with a substrate lysine. It perceives jasmonate signal and degrades Jasmonate ZIM Domain (JAZ) proteins, which repress the transcription factor MYC2 (Q39204) that binds to cis-acting elements of jasmonate response genes.

Properties: CUL2 is rigid and elongated and functions as a scaffold in the complex. ASK16 binds to the N-terminal Cullin repeat region 1 of CUL2 (CR1) and acts as an adapter recruiting the F-box protein COI1 which binds jasmonate and the substrate JAZ proteins. RBX1A binds to the C-terminal cullin-homology domain of CUL2 (CH) and recruits the E2 enzyme. N-terminal tri-helical F-box motif of COI1 binds to ASK16 via its C-terminal horseshoe-shaped solenoid domain formed by 18 tandem leucine-rich repeats (LRR). The top surface of the COI1 LRR domain has three long intra-repeat loops (loop-2, loop-12 and loop-14) that are involved in hormone and polypeptide substrate binding. The short Glu200-Val220 sequence of JAZ family protein TIFY10A (Q9LMA8) functions as the JAZ1 degron. Inositol pentakisphosphate functions as a cofactor of COI1 and potentiates jasmonate perception by the complex.

Gene Ontology: jasmonic acid mediated signaling pathway (GO:0009867); response to jasmonic acid (GO:0009753); SCF ubiquitin ligase complex (GO:0019005)

Components:
1. jasmonates (CHEBI:24937), 1 copy
2. zinc(2+) (CHEBI:29105), 3 copies
3. COI1 (Coronatine-insensitive protein 1, UniProt O04197), 1 copy
4. ASK16 (SKP1-like protein 16, UniProt O81055), 1 copy
5. RBX1A (RING-box protein 1a, UniProt Q940X7), 1 copy
6. CUL2 (Cullin-2, UniProt Q9SRZ0), 1 copy

EC: 2.3.2.27
Evidence: biological system reconstruction evidence based on inference from background scientific knowledge used in manual assertion (ECO:0005547)
References: PMID 21554755, PMID 20927106